Reaction: NADP+ + 11beta-Hydroxysteroid <-> H+ + NADPH + 11-Oxosteroid (SABIO-RK)
KEGG Reaction: R03203